The ARTN-GFRA3 signaling pathway (Human).
Organism: Homo sapiens
Type: Gene Ontology causal activity model

Steps, upstream to downstream:
1. growth factor activity, enabled by ARTN [direct assay: PMID 31535977]
   input: GFRA3 [PMID 31535977]
   occurs in: extracellular region [PMID 15204970]
   part of: glial cell-derived neurotrophic factor receptor signaling pathway [PMID 31535977]
   directly positively regulates (+) step 2 (GFRA3 glial cell-derived neurotrophic factor receptor activity) [direct assay: PMID 31535977, PMID 38092039]
2. glial cell-derived neurotrophic factor receptor activity, enabled by GFRA3 [direct assay: PMID 31535977]
   input: RET [PMID 31535977]
   occurs in: plasma membrane [PMID 9576965]
   part of: glial cell-derived neurotrophic factor receptor signaling pathway [PMID 31535977]
   directly positively regulates (+) step 3 (RET transmembrane receptor protein tyrosine kinase activity) [direct assay: PMID 31535977]
3. transmembrane receptor protein tyrosine kinase activity, enabled by RET [direct assay: PMID 31535977]
   occurs in: plasma membrane [PMID 19823924, PMID 28953886]
   part of: glial cell-derived neurotrophic factor receptor signaling pathway [PMID 31535977]

Gene products: ARTN, GFRA3, RET